Reaction: NADPH + O2 + 4alpha-Hydroxymethyl-5alpha-cholest-7-en-3beta-ol + H+ <-> NADP+ + 3beta-Hydroxy-5alpha-cholest-7-ene-4alpha-carbaldehyde + H2O (SABIO-RK)

Rattus norvegicus: methylsterol monooxygenase (EC 1.14.18.9).
  NADPH + O2 + 4alpha-Hydroxymethyl-5alpha-cholest-7-en-3beta-ol + H+ => NADP+ + 3beta-Hydroxy-5alpha-cholest-7-ene-4alpha-carbaldehyde + H2O; rate law Michaelis-Menten; pH 7.4, 37 °C; Km(4alpha-Hydroxymethyl-5alpha-cholest-7-en-3beta-ol) 1.2e-05 M, concentration(unknown compound) 0.25 mg/ml, concentration(4alpha-Hydroxymethyl-5alpha-cholest-7-en-3beta-ol) 1e-06 to 1e-05 M